# RutR - Vibrionales

Organism: Vibrionales
Source: RegPrecise 3
Regulator type: Transcription factor
Regulation mode: repressor
Genomes: Photobacterium profundum SS9 (4 genes); Vibrio shilonii AK1 (4 genes)
Most common sites: AGTTGACTAAAAAGTCAGCT, TATTGACTCAAAGGTCAGAA, AGTTGACCTCTTGGTCAAAT, TATTGACCCAAAGGTCAGAA

Regulated gene orthologs, most conserved first:
- xdhA (Xanthine dehydrogenase, iron-sulfur cluster and FAD-binding subunit A (1.17.1.4)): 2 of 2 genomes (PBPRA2243, VSAK1_25090)
- xdhB (Xanthine dehydrogenase, molybdenum binding subunit (EC 1.17.1.4)): 2 of 2 genomes (PBPRA2244, VSAK1_25085)
- xdhC (XdhC protein (assists in molybdopterin insertion into xanthine dehydrogenase)): 2 of 2 genomes (PBPRA2245, VSAK1_25080)
- guaD (Guanine deaminase (EC 3.5.4.3)): 2 of 2 genomes (PBPRA2246, VSAK1_25075)

Biological process: Pyrimidine utilization
Effector: Uracil
Regulator family: TetR
